Type: complex
Organism: Homo sapiens

Curated causal relations that act on it:
AIRIM (AFG2-interacting ribosome maturation factor) is a component of [this complex].
  Evidence (PMID 38554706; Homo sapiens): Here, we identify replisome factor interactions with a protein complex composed of AAA+ ATPases SPATA5-SPATA5L1 together with heterodimeric partners C1orf109-CINP (55LCC). An integrative structural biology approach revealed a molecular architecture of SPATA5-SPATA5L1 N-terminal domains interacting with C1orf109-CINP to form a funnel-like structure above a cylindrically shaped ATPase motor.

CINP (Cyclin-dependent kinase 2-interacting protein) is a component of [this complex].
  Evidence (PMID 38554706; Homo sapiens): Here, we identify replisome factor interactions with a protein complex composed of AAA+ ATPases SPATA5-SPATA5L1 together with heterodimeric partners C1orf109-CINP (55LCC). An integrative structural biology approach revealed a molecular architecture of SPATA5-SPATA5L1 N-terminal domains interacting with C1orf109-CINP to form a funnel-like structure above a cylindrically shaped ATPase motor.

SPATA5 (ATPase family gene 2 protein homolog A) is a component of [this complex].
  Evidence (PMID 38554706; Homo sapiens): Here, we identify replisome factor interactions with a protein complex composed of AAA+ ATPases SPATA5-SPATA5L1 together with heterodimeric partners C1orf109-CINP (55LCC). An integrative structural biology approach revealed a molecular architecture of SPATA5-SPATA5L1 N-terminal domains interacting with C1orf109-CINP to form a funnel-like structure above a cylindrically shaped ATPase motor.

SPATA5L1 (ATPase family gene 2 protein homolog B) is a component of [this complex].
  Evidence (PMID 38554706; Homo sapiens): Here, we identify replisome factor interactions with a protein complex composed of AAA+ ATPases SPATA5-SPATA5L1 together with heterodimeric partners C1orf109-CINP (55LCC). An integrative structural biology approach revealed a molecular architecture of SPATA5-SPATA5L1 N-terminal domains interacting with C1orf109-CINP to form a funnel-like structure above a cylindrically shaped ATPase motor.

Regulated entity: SPATA5-SPATA5L1 ATPase complex
Identifier: SIGNOR-C626
Members: AIRIM, SPATA5, SPATA5L1, CINP